MNXR199409: beta-fructofuranosidase

Reaction: 2 D-fructose (MNXM1363862) = inulobiose (MNXM735467) + H2O (WATER)
Mass and charge balanced.
Compounds:
- D-fructose (MNXM1363862; chebi:37721), C6H12O6, charge 0, SMILES OC[C@H]1OC(O)(CO)[C@@H](O)[C@@H]1O
- inulobiose (MNXM735467; chebi:16751), C12H22O11, charge 0, SMILES OC[C@H]1OC(O)(CO[C@]2(CO)O[C@H](CO)[C@@H](O)[C@@H]2O)[C@@H](O)[C@@H]1O
- H2O (WATER; mnx:WATER), H2O, charge 0, SMILES [H]O[H]
EC numbers: 3.2.1.26 (beta-fructofuranosidase)

The same reaction in each source database:
- MetaCyc RXN-22587: inulobiose + H2O => 2 D-fructofuranose
